Il12rb2 (MGI:MGI:1270861)
Organism: Mus musculus
Type: Gene Ontology causal activity model

Annotated activities:
- Il12rb2 acts causally upstream of or within response to cytokine (occurs in monocyte) [mutant phenotype: PMID 11489994]
- Il12rb2 acts causally upstream of or within peptidyl-tyrosine phosphorylation (input Jak2) [mutant phenotype: PMID 11489994]
- Il12rb2 acts causally upstream of or within peptidyl-tyrosine phosphorylation (input Stat4) [mutant phenotype: PMID 11489994]
- Il12rb2 acts causally upstream of or within response to lipopolysaccharide [genetic interaction: PMID 11489994]
- Il12rb2 acts causally upstream of or within type II interferon production [genetic interaction: PMID 11489994]
- Il12rb2 has protein kinase binding; input Jak2 [physical interaction: PMID 11489994]
Other statements:
- Il12rb2 (located in external side of plasma membrane (part of CD4-positive, alpha-beta T cell)) [direct assay: PMID 15220916]